Reaction: NADH (MNXM10) + L-aspartate (MNXM1364497) + 2 H(+) (MNXM1) = L-aspartate 4-semialdehyde (MNXM361) + NAD(+) (MNXM8) + H2O (WATER)
Mass and charge balanced.
Compounds:
- NADH (MNXM10; chebi:57945), C21H27N7O14P2, charge -2, SMILES NC(=O)C1=CN([C@@H]2O[C@H](COP(=O)([O-])OP(=O)([O-])OC[C@H]3O[C@@H](N4C=NC5=C4N=CN=C5N)[C@H](O)[C@@H]3O)[C@@H](O)[C@H]2O)C=CC1
- L-aspartate (MNXM1364497; chebi:29991), C4H6NO4, charge -1, SMILES [NH3+][C@@H](CC(=O)[O-])C(=O)[O-]
- H(+) (MNXM1; mnx:PROTON), H, charge 1, SMILES [H+]
- L-aspartate 4-semialdehyde (MNXM361; chebi:537519), C4H7NO3, charge 0, SMILES [NH3+][C@@H](CC=O)C(=O)[O-]
- NAD(+) (MNXM8; chebi:57540), C21H26N7O14P2, charge -1, SMILES NC(=O)C1=CC=C[N+]([C@@H]2O[C@H](COP(=O)([O-])OP(=O)([O-])OC[C@H]3O[C@@H](N4C=NC5=C4N=CN=C5N)[C@H](O)[C@@H]3O)[C@@H](O)[C@H]2O)=C1
- H2O (WATER; mnx:WATER), H2O, charge 0, SMILES [H]O[H]

The same reaction in each source database:
- KEGG: L-Aspartate 4-semialdehyde + NAD+ + H2O <=> L-Aspartate + NADH + H+
- MetaCyc: L-aspartate 4-semialdehyde + NAD+ + H2O => L-aspartate + NADH + 2 H+
- Rhea: L-aspartate 4-semialdehyde + NAD(+) + H2O = L-aspartate + NADH + 2 H(+)
- ModelSEED: H2O + NAD + L-Aspartate4-semialdehyde = NADH + L-Aspartate + 2 H+

Names: L-aspartate-4-semialdehyde:NAD+ oxidoreductase; L-Aspartate-4-semialdehyde:NAD+ oxidoreductase; R09805
EC numbers: 1.2.1.-; 1.2.1.M5
Source identifiers: KEGG R09805, MetaCyc RXN-18427, Rhea 45764, ModelSEED rxn16646
MetaNetX MNXR113208
